Regulon: L10_leader regulon
Species: Thermosipho melanesiensis BI429
Database: RegPrecise 3
Biological process: Ribosome biogenesis
Regulator family: RF00557
Regulog: L10_leader - Thermotogales
Regulator type: RNA regulatory element
Size: 2 genes in 1 operons
Method: comparative genomics reconstruction; positions are relative to the first gene's start codon

Regulated operons:
Operon rplJ-rplL
  Element: TGTTAAAATCTAACC... at -141 (score 33.9)
  rplJ (Tmel_0504): LSU ribosomal protein L10p (P0)
  rplL (Tmel_0503): LSU ribosomal protein L7/L12 (P1/P2)
